Rare Copy Number Variants Identified Suggest the Regulating Pathways in Hypertension-Related Left Ventricular Hypertrophy
Rare Copy Number Variants Identified Suggest the Regulating Pathways in Hypertension-Related Left Ventricular Hypertrophy. Hoh Boon-Peng, et al. PLoS One. 2016;11(3):e0148755. PMC4773219, Fig 4

Network was generated by Ingenuity Pathway Analysis by merging up the top canonical pathways with default settings. Network analysis revealed UBC signalling as the major interacting network.

Possible Homo sapiens genes, matched automatically to the figure's text: MAML2, UBC, TRA
